Pathway: protein glycosylation
Organism: Toxoplasma gondii (strain ATCC 50853 / GT1)

Class: Protein modification

Member: GDP-fucose protein O-fucosyltransferase 2, gene POFUT2, UniProt S7WCF5, EC 2.4.1.221
  L-seryl-[protein] + GDP-beta-L-fucose => 3-O-(alpha-L-fucosyl)-L-seryl-[protein] + GDP + H(+) [RHEA:63644] PMID:30514763, PMID:30538131
  L-threonyl-[protein] + GDP-beta-L-fucose => 3-O-(alpha-L-fucosyl)-L-threonyl-[protein] + GDP + H(+) [RHEA:70491] PMID:30514763, PMID:30538131
  Location: Endoplasmic reticulum membrane; Single-pass type II membrane protein
  Evidence for the pathway: experimental (PMID:30514763, PMID:30538131)
